MEF2B: pathway-derived functional interactions
Reactome functional interaction network. Organism: Homo sapiens.

- MEF2B acts on [activation, same complex, shared input] PPARGC1A.
- MEF2B is acted on by [activation] CAMK2A, CAMK2D, CAMK2G, KAT2B, MAPK11, MAPK14, NCOA3, PPP1CA.
- MEF2B is functionally linked, without direction, to [same complex, shared input] MYOD1.
- MEF2B is functionally linked, without direction, to [same reaction] ATF2, JUN, MAPK3.
- MEF2B is inhibited by (-) [inhibition] ESRRA.